Relations of Homo sapiens TOPORS in PhosphoSitePlus, through Pathway Commons

TOPORS has its phosphorylation controlled by PLK1 [PMID 19053840, 19473992, 19821153, 26872363].